daf-2 or insulin signaling pathway
Organism: Caenorhabditis elegans. WikiPathways WP17.
Classified as: insulin-like growth factor signaling pathway; aging pathway

Insulin receptor pathway in C. elegans
Initial version based on review by Gami and Wolkow of pathways that affect ageing.

The DAF-2 gene encodes for the insulin-like growth factor 1 (IGF-1) receptor in the worm Caenorhabditis elegans.
C. elegans with a diet of low glucose, reduced Daf-16 activity and worms lifespan was shortened compared to worms fed on media without glucose.

Interactions:
- DAF-2/INSR -> AGE-1/PI-3K
- AGE-1/PI-3K -> PIP
- PIP -> (SGK-1, AKT-1, AKT-2)
- PIP -> PDK-1
- (SGK-1, AKT-1, AKT-2) -| DAF-16/FOXO
- DAF-16/FOXO -> Stress resistance; Longevity; Dauer
- PDK-1 -> (SGK-1, AKT-1, AKT-2)
- DAF-18/PTEN -| PIP

Genes and proteins (8): sgk-1, akt-1, pdk-1, daf-2, daf-18, akt-2, age-1, daf-16

Metabolites: PIP

References:
- Gami MS et al. (2006) Studies of Caenorhabditis elegans DAF-2/insulin signaling reveal targets for pharmacological manipulation of lifespan. Aging Cell. PMID 16441841